Curated chemical-gene interactions, Comparative Toxicogenomics Database
Organism: Oryzias

Interactions in context:
- the compound analog binds to and results in increased activity of ESR1 protein (PMID 15952375)

Compound: Phenols (MeSH D010636)
